CCT2 (Homo sapiens): relations recorded in Comparative Toxicogenomics Database
This database curates links between chemicals and genes. Its gene-to-gene pairs are inferred by rule, often only because both genes are linked to the same chemical, so the cited papers may not show a direct effect.

CCT2 has its expression controlled by FGF2 [PMID 37664457].
CCT2 has its state changed by AQP7 [PMID 11972053, 32406909]; AQP9 [PMID 11972053, 19341753, 32406909]; AS3MT [PMID 28537708, 32406909]; CTSL [PMID 23968587, 32406909]; FLOT1 [PMID 22669515, 25895662]; FLOT2 [PMID 22669515, 25895662]; GSTO1 [PMID 16930657, 32406909]; OGA; PNP [PMID 12928150, 19248796, 32406909]; SLCO1B1 [PMID 16479312, 32406909].
CCT2 is affected by 4,4'-sulfonyldiphenol [PMID 34186270]; Arsenic Trioxide [PMID 19364129]; Bisphenol B [PMID 34186270]; CD437 [PMID 12958071]; FR900359 [PMID 37730182]; Resveratrol [PMID 23255428, 23557933]; Rosiglitazone [PMID 25572481]; T-2 toxin [PMID 34581912]; acrylamide [PMID 28959563, 32763439]; aflatoxin B1 [PMID 27153756]; all-trans-retinoic acid [PMID 33167477]; arsenite(3-) [PMID 32406909]; benzo[a]pyrene diol epoxide I [PMID 20018196]; bisphenol A [PMID 34186270]; bisphenol F [PMID 34186270]; cadmium dichloride [PMID 24419708]; caffeine [PMID 35688186]; chloropicrin [PMID 26352163]; cobalt dichloride [PMID 19376846]; cyclosporin A [PMID 27989131]; dicrotophos [PMID 28302478]; doxorubicin [PMID 29803840]; enzyme inhibitor [PMID 23301498]; formaldehyde [PMID 23649840]; hydralazine [PMID 17183730].
CCT2 is affected by hydrogen peroxide [PMID 20044591]; ivermectin [PMID 32959892]; lead(II) chloride [PMID 24419708]; menadione [PMID 20044591]; potassium dichromate [PMID 18332044]; ribonucleotide; silicon dioxide [PMID 25895662]; sodium arsenite [PMID 30528433]; sulforaphane; sunitinib [PMID 31533062]; temozolomide [PMID 31758290]; valproic acid [PMID 17183730].
CCT2 is in a complex with G3BP1.